Dido1 (MGI:MGI:1344352)
GO-CAM causal activity model. Organism: Mus musculus.

Annotated activities:
- Dido1 acts causally upstream of or within apoptotic signaling pathway [direct assay: PMID 10393935]
Other statements:
- Dido1 (located in cytoplasm) [author statement supported by traceable reference: PMID 10393935]
- Dido1 (located in nucleus) [direct assay: PMID 10393935]